N-palmitoylleucine
Mus musculus, Comparative Toxicogenomics Database, MeSH C526459

Effects on cell and tissue processes:
- [Dronabinol affects lipid metabolic process] which results in increased abundance of N-palmitoylleucine, in Thalamus (PMID 29408467)
- [Dronabinol affects lipid metabolic process] which results in increased abundance of N-palmitoylleucine, in Brain Stem (PMID 29408467)
